PTPN2 (Homo sapiens): relations recorded in Comparative Toxicogenomics Database
Gene-to-gene relations here were derived automatically, often by joining two papers through a shared chemical. They need not mean that one gene acts on the other.

PTPN2 controls consumption of 4-nitrophenyl phosphate [PMID 24287560].
PTPN2 controls expression of PTGS2 [PMID 12493747].
PTPN2 has its state changed by MPO [PMID 31248982].
PTPN2 is affected by 1,4-benzoquinone [PMID 31248982]; CGP 52608 [PMID 28238834]; FR900359 [PMID 37730182]; Schiff base [PMID 22864521]; Thiazolidines analog [PMID 24287560]; anthranilic acid [PMID 22864521]; aristolochic acid A [PMID 33212167]; atrazine [PMID 18585445]; benzo[a]pyrene [PMID 20064835]; benzoic acid [PMID 24287560]; bisphenol A [PMID 20678512, 29275510, 34947998]; coumarin [PMID 35688186]; cyclosporin A [PMID 25562108]; dicrotophos [PMID 28302478]; doxorubicin [PMID 29803840]; glutathione [PMID 31248982]; hydrogen peroxide [PMID 15192089, 18951874, 31248982]; nickel atom [PMID 24768652, 25583101]; ouabain [PMID 16412265]; ozone [PMID 35430440]; plumbagin; sunitinib [PMID 31533062]; theophylline [PMID 18951874]; titanium dioxide [PMID 34973136]; torcetrapib [PMID 23228038].
PTPN2 is affected by trichostatin A [PMID 28542535]; valproic acid [PMID 23179753, 27188386, 29154799].
PTPN2 is in a complex with RORA.